# membrane-bound O-acyltransferase GUP1_2
KEGG ortholog K25162
Symbol: GUP1_2

Reactions catalysed
* C22967 + Cerotoyl-CoA <=> C22968 + CoA (R13397)

Pathways
* Glycosylphosphatidylinositol (GPI)-anchor biosynthesis (map00563)
* Metabolic pathways (map01100)

Functional classification
* KEGG Orthology (KO) > Brite Hierarchies > Protein families: signaling and cellular processes > Transporters
* Transporters > Other transporters > Electrochemical potential-driven transporters

Genes in model organisms
* Saccharomyces cerevisiae (budding yeast): GUP1, GUP2
* Arabidopsis thaliana (thale cress): AT1G57600
* Schizosaccharomyces pombe (fission yeast): gup1
* Oryza sativa japonica (Japanese rice): 4337781

Cross-references
* COG: COG1696
* TC: 2.A.50.1.1

References
* Holst B et al. GUP1 and its close homologue GUP2, encoding multimembrane-spanning proteins involved in active glycerol uptake in Saccharomyces cerevisiae. Mol Microbiol 37:108-24 (2000) doi:10.1046/j.1365-2958.2000.01968.x
